Organism: Thermosynechococcus vestitus (strain NIES-2133 / IAM M-273 / BP-1)

Sub-pathway: quinolinate from iminoaspartate
Step 1 of 1: Quinolinate synthase, gene nadA (tll0231), UniProt Q8DM90, EC 2.5.1.72
  iminosuccinate + dihydroxyacetone phosphate => quinolinate + phosphate + 2 H2O + H(+) [RHEA:25888]
  Cofactors: [4Fe-4S] cluster
  Location: Cytoplasm
  Function: Catalyzes the condensation of iminoaspartate with dihydroxyacetone phosphate to form quinolinate.
  Evidence for the pathway: by sequence model

Pathway: NAD(+) biosynthesis (cofactor biosynthesis) in Thermosynechococcus vestitus (strain NIES-2133 / IAM M-273 / BP-1).
